Target family: Class Frizzled GPCRs
Class: G protein-coupled receptor

Members:
1. FZD1: FZD1 (frizzled class receptor 1)
2. FZD2: FZD2 (frizzled class receptor 2)
3. FZD3: FZD3 (frizzled class receptor 3)
4. FZD4: FZD4 (frizzled class receptor 4)
5. FZD5: FZD5 (frizzled class receptor 5)
6. FZD6: FZD6 (frizzled class receptor 6)
7. FZD7: FZD7 (frizzled class receptor 7)
8. FZD8: FZD8 (frizzled class receptor 8)
9. FZD9: FZD9 (frizzled class receptor 9)
10. FZD10: FZD10 (frizzled class receptor 10)
11. SMO: SMO (smoothened, frizzled class receptor)